Organism: Homo sapiens

Regulation collected from pathway and interaction resources:
PRKACA (cAMP-dependent protein kinase catalytic subunit alpha) acts on [this gene product] [HPRD, PhosphoPoint, PhosphoSite, iPTMnet; PMID 12697024, 2722853]
PRKCA (Protein kinase C alpha type) acts on [this gene product] [PhosphoSite; PMID 30987732]
Signalling regulators without a cited paper, each acts on [this gene product]: MAPK8 [PhosphoSite]
AR (Androgen receptor) induces transcription of [this gene product] [ExTRI, TRRUST, DoRothEA confidence D; PMID 23883094, 23997240]
Small molecules without a cited paper, each acts on [this gene product]: 667490 [CancerDrugsDB]
Phosphorylation at Ser10 by PRKACA [HPRD, KEA; PMID 12697024, 2722853]; PRKCA [PhosphoSite]; MAPK8 [PhosphoSite]
Binding partners, no direction known: ARR3 [HPRD, SPIKE; PMID 16189514]; ARRB1 [HINT, HPRD, HuRI, InnateDB, IntAct, Lit-BM-17, SPIKE; PMID 26871637, 16189514, 21988832, 31515488, 32296183]; [this gene product] [HINT, HPRD, IntAct; PMID 12697024, 15340920, 17660255, 25502805, 26871637, 16189514, 31515488]; NIF3L1 [HPRD, SPIKE; PMID 16189514, 16713569]; NTAQ1 [HuRI, IntAct; PMID 31515488, 32296183]; NUDT18 [HPRD, SPIKE; PMID 16189514, 17145710]; PLEKHF2 [HPRD, SPIKE; PMID 16189514]

Intercellular roles and location: intracellular

Target: GNMT
Identifier: Q14749
Protein name: Glycine N-methyltransferase